Pathway figure: Proposed models for the involvement of jasmonic acid (JA), salicylic acid (SA) and ethylene (ET) signalling in tomato (a) and Arabidopsis (b) on Fusarium oxysporum (Fo) infection
Paper: Involvement of salicylic acid, ethylene and jasmonic acid signalling pathways in the susceptibility of tomato to Fusarium oxysporum . Xiaotang Di, et al. Mol Plant Pathol. 2017 Sep;18(7):1024-1035. PMC6638294, F6

Caption: Proposed models for the involvement of jasmonic acid (JA), salicylic acid (SA) and ethylene (ET) signalling in tomato (a) and Arabidopsis (b) on Fusarium oxysporum (Fo) infection. Compromised ET biosynthesis and perception reduce disease susceptibility, whereas compromised SA signalling promotes hypersusceptibility to Fo f. sp. lycopersici (Fol) infection in tomato. The SA and ET pathways act synergistically, in that induction of one pathway requires the intactness of the other. Although, in Arabidopsis, the JA pathway is required for disease susceptibility, it is not in tomato. By convention, the arrowhead implies positive regulation (stimulation) and the T‐bar implies negative regulation.
